# mmu-miR-193b-3p

Organism: Mus musculus
Source: miRTarBase
Content: experimentally tested microRNA to target interactions; genes are those of the organism named

Repressed targets with strong evidence (2):
- Kit (Kit proto-oncogene receptor tyrosine kinase): Luciferase reporter assay; PMID 26603207
- Rad51 (RAD51 recombinase): qRT-PCR, Western blot; PMID 27225532

Weak evidence from HITS-CLIP, PMID 21258322 (6):
Dph3, Ifngr2, Kif15, Mrpl45, Tmem245, Ubxn2a

Weak evidence from HITS-CLIP, PMID 23142080 (1):
Metap2

Weak evidence from HITS-CLIP, PMID 25083871 (1):
- Gla (galactosidase, alpha)
